# Deleted entry
EC 2.1.1.23
Class: Transferases > Transferring one-carbon groups > Methyltransferases

[Comment]
* Deleted entry: protein-arginine N-methyltransferase. Now listed as EC 2.1.1.124 [cytochrome c]-arginine N-methyltransferase, EC 2.1.1.125 histone-arginine N-methyltransferase and EC 2.1.1.126 [myelin basic protein]-arginine N-methyltransferase

[History]
* EC 2.1.1.23 created 1972, modified 1976, modified 1983, deleted 1999
